# SCF-betaTRCP
Type: complex
Organism: Homo sapiens
Identifier: SIGNOR-C5
Members: SKP1, CUL1, BTRC

Curated causal relations that act on it:
- CDC34 (Ubiquitin-conjugating enzyme E2 R1) up-regulates the activity of SCF-betaTRCP (complex) by binding.
  Evidence (PMID 25425648; Homo sapiens): The ubiquitin-conjugating enzyme Cdc34 and ubiquitin ligase SCF are capable of building polyubiquitin chains onto protein substrates both rapidly and processively; this may be explained at least in part by the atypically fast rate of Cdc34 and SCF association.Here, we use protein cross-linking to demonstrate that the Cdc34-SCF interaction occurs in multiple conformations, where several residues from the Cdc34 acidic tail are capable of contacting a broad region of the SCF basic canyon. Similar patterns of cross-linking are also observed between Cdc34 and the Cul1 paralog Cul2, implicating the same mechanism for the Cdc34-SCF interaction in other members of the cullin-RING ubiquitin ligases.
- CLU (Clusterin) up-regulates the activity of SCF-betaTRCP (complex) by binding.
  Evidence (PMID 20068069; Homo sapiens, LNCaP cell): CLU-2 is a ubiquitin binding protein (UBP) that enhances proteasome activity. sCLU promotes degradation of COMMD1. sCLU interacts with the SCF-βTrCP E3 ligase complex, serving as a scaffolding chaperone to form a multimeric protein complex that facilitates COMMD1 and I-κB ubiquitination and proteasomal degradation.
- FBXO33 (F-box only protein 33) up-regulates the activity of SCF-betaTRCP (complex) by binding.
  Evidence (PMID 16797541; Homo sapiens, HEK-293 cell): Here we identify FBX33 as a component of an SCF E3-ubiquitin ligase that targets the multifunctional regulator Y-box binding protein 1 (YB-1)/dbpB/p50 for polyubiquitination and destruction by the proteasome. By targeting YB-1 for proteasomal degradation, FBX33 negatively interferes with YB-1 mediated functions. FBX33 recruits Skp-1/Cul1 to YB-1
- BTRC (F-box/WD repeat-containing protein 1A) is a component of SCF-betaTRCP (complex).
  Evidence (PMID 10023660; Homo sapiens): The human f box protein beta-trcp associates with the cul1/skp1 complex and regulates the stability of beta-catenin.
- CUL1 (Cullin-1) is a component of SCF-betaTRCP (complex).
  Evidence (PMID 10023660; Homo sapiens): The human f box protein beta-trcp associates with the cul1/skp1 complex and regulates the stability of beta-catenin.
- SKP1 (S-phase kinase-associated protein 1) is a component of SCF-betaTRCP (complex).
  Evidence (PMID 10023660; Homo sapiens): The human f box protein beta-trcp associates with the cul1/skp1 complex and regulates the stability of beta-catenin.